Malonyl-CoA biosynthesis in Guizotia abyssinica (Niger) (Ramtilla)

Class: Lipid metabolism

Sub-pathway: malonyl-CoA from acetyl-CoA
Step 1 of 1: Acetyl-coenzyme A carboxylase carboxyl transferase subunit beta, chloroplastic, gene accD (GuabCp030), UniProt B2LMK2, EC 2.1.3.15
  N(6)-carboxybiotinyl-L-lysyl-[protein] + acetyl-CoA = N(6)-biotinyl-L-lysyl-[protein] + malonyl-CoA [RHEA:54728]
  Cofactors: Zn(2+)
  Location: Plastid, chloroplast stroma
  Function: Component of the acetyl coenzyme A carboxylase (ACC) complex. Biotin carboxylase (BC) catalyzes the carboxylation of biotin on its carrier protein (BCCP) and then the CO(2) group is transferred by the transcarboxylase to acetyl-CoA to form malonyl-CoA.
  Evidence for the pathway: by sequence model
